# FZD8+LRP6
Organism: Homo sapiens

Ligands in cell-cell communication lists:
WNT1 (Proto-oncogene Wnt-1): listed by CellCall (via LIANA), CellChatDB (via LIANA), CellChatDB v2, Cellinker (via LIANA), ICELLNET v2, LIANA consensus, OmniPath ligrecextra; WNT signalling; secreted signaling; KEGG: hsa04310; Wnt pathway; PMID 23209147, 28733458, 15454084
WNT10A (Protein Wnt-10a): listed by CellCall (via LIANA), CellChatDB (via LIANA), CellChatDB v2, Cellinker (via LIANA), ICELLNET v2, LIANA consensus, OmniPath ligrecextra; WNT signalling; secreted signaling; KEGG: hsa04310; Wnt pathway; PMID 23209147, 28733458
WNT3 (Proto-oncogene Wnt-3): listed by CellCall (via LIANA), CellChatDB (via LIANA), CellChatDB v2, Cellinker (via LIANA), ICELLNET v2, LIANA consensus, OmniPath ligrecextra; WNT signalling; secreted signaling; KEGG: hsa04310; Wnt pathway; PMID 23209147, 28733458, 18528331, 15454084
WNT3A (Protein Wnt-3a): listed by CellCall (via LIANA), CellChatDB (via LIANA), CellChatDB v2, Cellinker (via LIANA), ICELLNET v2, LIANA consensus, OmniPath ligrecextra; WNT signalling; secreted signaling; KEGG: hsa04310; Wnt pathway; PMID 23209147, 24032637, 35303793
WNT7A (Protein Wnt-7a): listed by CellCall (via LIANA), CellChatDB (via LIANA), CellChatDB v2, Cellinker (via LIANA), ICELLNET v2, LIANA consensus, OmniPath ligrecextra; WNT signalling; secreted signaling; KEGG: hsa04310; Wnt pathway; PMID 23209147, 28733458
WNT7B (Protein Wnt-7b): listed by CellCall (via LIANA), CellChatDB (via LIANA), CellChatDB v2, Cellinker (via LIANA), ICELLNET v2, LIANA consensus, OmniPath ligrecextra; WNT signalling; secreted signaling; KEGG: hsa04310; Wnt pathway; PMID 23209147, 28733458
WNT8A (Protein Wnt-8a): listed by CellCall (via LIANA), CellChatDB (via LIANA), CellChatDB v2, Cellinker (via LIANA), ICELLNET v2, LIANA consensus, OmniPath ligrecextra; WNT signalling; secreted signaling; KEGG: hsa04310; Wnt pathway; PMID 23209147, 28733458
WNT8B (Protein Wnt-8b): listed by CellCall (via LIANA), CellChatDB (via LIANA), CellChatDB v2, Cellinker (via LIANA), ICELLNET v2, LIANA consensus, OmniPath ligrecextra; WNT signalling; secreted signaling; KEGG: hsa04310; Wnt pathway; PMID 23209147, 28733458
WNT9A (Protein Wnt-9a): listed by CellCall (via LIANA), CellChatDB (via LIANA), CellChatDB v2, Cellinker (via LIANA), ICELLNET v2, LIANA consensus, OmniPath ligrecextra; WNT signalling; secreted signaling; KEGG: hsa04310; Wnt pathway; PMID 23209147, 28733458
WNT9B (Protein Wnt-9b): listed by CellCall (via LIANA), CellChatDB (via LIANA), CellChatDB v2, Cellinker (via LIANA), ICELLNET v2, LIANA consensus, OmniPath ligrecextra; WNT signalling; secreted signaling; KEGG: hsa04310; Wnt pathway; PMID 23209147, 28733458
WNT10B (Protein Wnt-10b): listed by CellCall (via LIANA), CellChatDB (via LIANA), CellChatDB v2, Cellinker (via LIANA), LIANA consensus, OmniPath ligrecextra; WNT signalling; secreted signaling; KEGG: hsa04310; PMID 23209147
WNT16 (Protein Wnt-16): listed by CellCall (via LIANA), CellChatDB (via LIANA), CellChatDB v2, Cellinker (via LIANA), LIANA consensus, OmniPath ligrecextra; WNT signalling; secreted signaling; KEGG: hsa04310; PMID 23209147
WNT2 (Protein Wnt-2): listed by CellCall (via LIANA), CellChatDB (via LIANA), CellChatDB v2, Cellinker (via LIANA), LIANA consensus, OmniPath ligrecextra; WNT signalling; secreted signaling; KEGG: hsa04310; PMID 23209147
WNT2B (Protein Wnt-2b): listed by CellCall (via LIANA), CellChatDB (via LIANA), CellChatDB v2, Cellinker (via LIANA), LIANA consensus, OmniPath ligrecextra; WNT signalling; secreted signaling; KEGG: hsa04310; PMID 23209147
WNT4 (Protein Wnt-4): listed by CellCall (via LIANA), CellChatDB (via LIANA), CellChatDB v2, Cellinker (via LIANA), LIANA consensus, OmniPath ligrecextra; WNT signalling; secreted signaling; KEGG: hsa04310; PMID 23209147
WNT6 (Protein Wnt-6): listed by CellCall (via LIANA), CellChatDB (via LIANA), CellChatDB v2, Cellinker (via LIANA), LIANA consensus, OmniPath ligrecextra; WNT signalling; secreted signaling; KEGG: hsa04310; PMID 23209147
WNT5B (Protein Wnt-5b): listed by ICELLNET (via LIANA), ICELLNET v2, LIANA consensus; Wnt pathway; PMID 26849959
APCDD1 (Protein APCDD1): listed by OmniPath ligrecextra; inhibition
BAMBI (BMP and activin membrane-bound inhibitor homolog): listed by OmniPath ligrecextra; stimulation
RNF43 (E3 ubiquitin-protein ligase RNF43): listed by OmniPath ligrecextra; inhibition
ZNRF3 (E3 ubiquitin-protein ligase ZNRF3): listed by OmniPath ligrecextra; inhibition